Signed pathway graph from Reactome. Organism: Homo sapiens.

- FA core complex is a complex of UBE2T, FANCD2, FA core complex, UniProt:Q9NVI1 FANCI, UniProt:P62988 RPS27A
- mono-ubiquitinated FANCI is a complex of FA core complex, UniProt:Q9NVI1 FANCI, UniProt:P62988 RPS27A
- UBE2T is released or formed from UBE2T, FANCD2, UniProt:P62988 RPS27A, FA core complex
- mono-ubiquitinated FANCD2 is a complex of UBE2T, FANCD2, UniProt:P62988 RPS27A, FA core complex
- ub-FANCD- and  ub-FANCI-bound chromatin is a complex of mono-ubiquitinated FANCI, mono-ubiquitinated FANCD2

Genes (4): FANCD2, FANCI, RPS27A, UBE2T

Pathway: Fanconi Anemia pathway